A KEGG ortholog group

Pathways
- Two-component system (map02020)

Name of this ortholog: lia operon protein LiaF
KEGG ortholog K11622
Symbol: liaF

Genes in model organisms
- Bacillus subtilis subsp. subtilis 168: liaF

Cross-references
- COG: COG4758

References
- Mascher T et al. Antibiotic-inducible promoter regulated by the cell envelope stress-sensing two-component system LiaRS of Bacillus subtilis. Antimicrob Agents Chemother 48:2888-96 (2004) PMID:15273097 [Bacillus]
